Causal activity model. Organism: Drosophila melanogaster.

1. protein-RNA adaptor activity, enabled by msl-2 [PMID 33208948]
   input: lncRNA:roX2 [PMID 33208948]; X chromosome located dosage compensation complex, transcription activating [PMID 33208948]
   occurs in: X chromosome [PMID 33208948]
   part of: protein localization to chromatin (part of dosage compensation by hyperactivation of X chromosome) [PMID 33208948]
   directly positively regulates (+) step 3 (msl-2 chromatin-protein adaptor activity) [PMID 33208948]

2. RNA helicase activity, enabled by mle [PMID 26545078]
   input: lncRNA:roX2 [PMID 26545078]
   part of: dosage compensation complex assembly (part of dosage compensation by hyperactivation of X chromosome) [PMID 26545078]
   directly positively regulates (+) step 3 (msl-2 chromatin-protein adaptor activity) [PMID 26545078]

3. chromatin-protein adaptor activity, enabled by msl-2 [PMID 27580037, PMID 33208948]
   input: X chromosome located dosage compensation complex, transcription activating [PMID 27580037]
   occurs in: X chromosome [PMID 33208948]
   part of: protein localization to chromatin [PMID 27580037]
   directly positively regulates (+) step 5 (msl-3 histone reader activity) [PMID 27580037, PMID 33208948]

4. histone H3K36 trimethyltransferase activity, enabled by Set2 [PMID 17936709]
   part of: chromatin organization [PMID 17936709]
   provides input for step 5 (msl-3 histone reader activity) [PMID 17936709]

5. histone reader activity, enabled by msl-3 [PMID 17936709]
   occurs in: X chromosome [PMID 19029895]
   part of: dosage compensation by hyperactivation of X chromosome [PMID 17936709]
   directly positively regulates (+) step 6 (msl-1 protein-macromolecule adaptor activity) [PMID 17936709]

6. protein-macromolecule adaptor activity, enabled by msl-1 [GO_REF:0000024]
   input: msl-3 [GO_REF:0000024]; mof [GO_REF:0000024]
   occurs in: X chromosome [PMID 11014199]
   part of: dosage compensation by hyperactivation of X chromosome [PMID 8288132]
   directly positively regulates (+) step 7 (mof histone H4K16 acetyltransferase activity) [GO_REF:0000024]

7. histone H4K16 acetyltransferase activity, enabled by mof [PMID 10882077, PMID 32502394]
   occurs in: X chromosome [PMID 22421046]
   part of: dosage compensation by hyperactivation of X chromosome [PMID 32502394]

Gene products: Set2, lncRNA:roX2, mle, mof, msl-1, msl-2, msl-3

Model: Dosage compensation in male Drosophila by the MSL complex (composed of mle- msl-1, msl-2, msl-3 and mof) (D.melanogaster).